MNXR203650: reaction in the MetaNetX namespace

Reaction: reduced [NADPH--hemoprotein reductase] + (2E)-geranylhydroquinone + O2 = oxidized [NADPH--hemoprotein reductase] + wigandol + 2 H2O
Not balanced or not checked.
Compounds:
- reduced [NADPH--hemoprotein reductase] (MNXM1090405; rheaG:11964)
- (2E)-geranylhydroquinone (MNXM3603; chebi:24233), C16H22O2, charge 0, SMILES CC(C)=CCC/C(C)=C/CC1=C(O)C=CC(O)=C1
- O2 (MNXM735438; chebi:15379), O2, charge 0, SMILES O=O
- oxidized [NADPH--hemoprotein reductase] (MNXM1090406; rheaG:11965)
- wigandol (MNXM1412259; chebi:232537), C16H20O2, charge 0, SMILES C/C1=C/CC/C(C)=C/CC2=C(O)C=CC(O)=C2C1
- H2O (WATER; mnx:WATER), H2O, charge 0, SMILES [H]O[H]

The same reaction in each source database:
- Rhea 82847: (2E)-geranylhydroquinone + reduced [NADPH--hemoprotein reductase] + O2 = wigandol + oxidized [NADPH--hemoprotein reductase] + 2 H2O + H(+)
